Increased, LDL uptake leads to Accumulation, Fatty acid
Key event relationship 508, AOP-Wiki
Upstream event: Increased, LDL uptake
Downstream event: Accumulation, Fatty acid

Part of:
- AhR activation leading to hepatic steatosis (AOP 57)